Pathway figure: Circular RNA in Brain Tumor Development
Paper: Role of Circular RNA in Brain Tumor Development. Swalih P. Ahmed, et al. Cells. 2022 Jul;11(14):2130. PMC9315629, F5
Text mining of the figure suggests these Homo sapiens genes: SMAR, ITCH, AKT3, SHPRH, FBXW7, VEGFA, CDR1, WWOX, CD44

Caption: CircRNAs that downregulate glioblastoma growth: A schematic representation of the circRNAs involved in the regulation of glioma cell proliferation, migration, and invasion, among other functions. Numerous discovered circRNAs operate as miRNA sponges, therefore downregulating the amount of expression of the relevant target gene. These target genes or proteins further influence downstream factors involved in cancer signaling pathways by functioning as transcription factors, regulatory proteins. CircRNAs such as circ-CDC45, circ- 0029426, circ-ENTPD7, circ-FLNA, hsa-circ- 0076248, circ-0006168, circ-ABCC3, circ-LGMN, Circ-FOXO3, Hsa-circ- 0005114, Circ- 0074027, Circ-SKA3, Circ-0001801, Circ-FOXM1, Circ-NF1, Circ-MELK, Circ-NUP98, circ-ATXN1, circ-ARF1, circ-RFX3, and circ-PIK3C2A are responsible for the down-regulation of glioblastoma growth through different pathways including those of the VEGFA, Wnt/β-catenin, CDR1, PI3K/AKT, WWOX, and SMAD6 pathways. For example, cir-ITCH promotes the Wnt/-catenin signaling pathway via miR-214.
